SynGO synapse annotation of Stx1a
Organism: Rattus norvegicus
Type: Gene Ontology causal activity model
Rationale: Figures 3A,B,D,E: postsynaptic spines were also clearly labeled, with immunogold labeling showing a somewhat similar labeling pattern as in the presynaptic terminal. Gold particles were noticably associated with the PSD (Figures 3D,F), but many postsynaptic vesicles were also immunopositive (Figures 3A,B). Some gold particles were also located along the pre- and postsynaptic lateral membranes. In dendrites, gold particles were associated with cytoplasmic vesicles along microtubules and attached to the DM (Figure 3C). Figure 5 shows quantification of immune-gold particles at postsynapse. Figure 6 shows postsynaptic colocalization with NMDA and AMPA receptors. 19/6/2018 Pim - Based on the known transmembrane topology of the protein, the "integral component of ... membrane" term was chosen.. Experimental description: M&M: Electron micrographs from RATS (n = 3) were obtained from asymmetric synapses (Schaffer collateral synapses) from the middle layer of stratum radiatum of the CA1 region of the hippocampus.
Gene products: Stx1a

Annotated activities:
1. activity of Stx1a [PMID 26903802]
   occurs in: postsynaptic density membrane (part of Schaffer collateral - CA1 synapse) [PMID 26903802]